Curated chemical-gene interactions, Comparative Toxicogenomics Database
Organism: Homo sapiens

Interactions in context:
- FMR1 5' UTR mutant form results in increased abundance of the compound (PMID 27385396)

Compound: Hexuronic Acids (MeSH D006603)
